Pathway figure: Metabolome and RNA-seq Analysis of Responses to Nitrogen Deprivation and Resupply in Tea Plant (Camellia sinensis) Roots
Paper: Metabolome and RNA-seq Analysis of Responses to Nitrogen Deprivation and Resupply in Tea Plant (Camellia sinensis) Roots. Wenluan Xu, et al. Front Plant Sci. 2022;13:932720. PMC9459018, F6
Text mining of the figure suggests these Homo sapiens genes: KIT, ADK, GDA, LOX, ALLC, PC, TRA, SEA

Caption: Key gene expressions in the caffeine metabolic pathway in C. sinensis roots during N deprivation and resupply. (A) Caffeine synthesis pathway; (B) caffeine degradation. Relative expression levels are shown by a color gradient from low (blue) to high (red). Anase, adenosine nucleosidase; APRT, adenine phosphoribosyltransferase; N-MeNase, N-methyl nucleosidase; Xan-nase, xanthine nucleosidase; MT, methyltransferase; NDM, N-demethylase; ALLC, allantoicase.
